MNXR146465: Acetyl-CoA:aralkylamine N-acetyltransferase

Reaction: acetyl-CoA (MNXM1104266) + serotonin (MNXM357) = H(+) (MNXM1) + CoA (MNXM727276) + N-acetylserotonin (MNXM731095)
Mass and charge balanced.
Compounds:
- acetyl-CoA (MNXM1104266; chebi:57288), C23H34N7O17P3S, charge -4, SMILES CC(=O)SCCNC(=O)CCNC(=O)[C@H](O)C(C)(C)COP(=O)([O-])OP(=O)([O-])OC[C@H]1O[C@@H](N2C=NC3=C2N=CN=C3N)[C@H](O)[C@@H]1OP(=O)([O-])[O-]
- serotonin (MNXM357; chebi:350546), C10H13N2O, charge 1, SMILES [NH3+]CCC1=CNC2=C1C=C(O)C=C2
- H(+) (MNXM1; mnx:PROTON), H, charge 1, SMILES [H+]
- CoA (MNXM727276; chebi:57287), C21H32N7O16P3S, charge -4, SMILES CC(C)(COP(=O)([O-])OP(=O)([O-])OC[C@H]1O[C@@H](N2C=NC3=C2N=CN=C3N)[C@H](O)[C@@H]1OP(=O)([O-])[O-])[C@@H](O)C(=O)NCCC(=O)NCCS
- N-acetylserotonin (MNXM731095; chebi:17697), C12H14N2O2, charge 0, SMILES CC(=O)NCCC1=CNC2=C1C=C(O)C=C2
EC numbers: 2.3.1.87 (aralkylamine N-acetyltransferase)

The same reaction in each source database:
- BiGG SRTNACT (Acetyl-CoA:aralkylamine N-acetyltransferase): Coenzyme A + H+ + N-Acetylserotonin = Acetyl-CoA + Serotonin
- KEGG R02911 (acetyl-CoA:aralkylamine N-acetyltransferase): Acetyl-CoA + Serotonin <=> CoA + N-Acetylserotonin
- MetaCyc RXN3DJ-35528: acetyl-CoA + serotonin => H+ + coenzyme A + N-acetyl-serotonin
- Rhea 25217: serotonin + acetyl-CoA = N-acetylserotonin + CoA + H(+)
- SABIO-RK 2771: Acetyl-CoA + Serotonin = Coenzyme A + N-Acetylserotonin
- ModelSEED rxn02084 (Acetyl-CoA:aralkylamine N-acetyltransferase; R02911; Serotonin acetyltransferase): Acetyl-CoA + Serotonin = CoA + H+ + N-Acetylserotonin
- VMH SRTNACT: Serotonin + Acetyl-CoA => h + Coenzyme A + N-acetylserotonin
